Reaction: 4-hydroxy-3-methoxy-benzenemethanol + H2O2 = vanillin + 2 H2O
Mass and charge balanced.
Compounds:
- 4-hydroxy-3-methoxy-benzenemethanol (MNXM4130; chebi:18353), C8H10O3, charge 0, SMILES COC1=CC(CO)=CC=C1O
- H2O2 (MNXM732620; chebi:16240), H2O2, charge 0, SMILES [H]OO[H]
- vanillin (MNXM754; chebi:18346), C8H8O3, charge 0, SMILES COC1=CC(C=O)=CC=C1O
- H2O (WATER; mnx:WATER), H2O, charge 0, SMILES [H]O[H]

The same reaction in each source database:
- SABIO-RK: H2O2 + 4-Hydroxy-3-methoxy-benzenemethanol = 2 H2O + 4-Hydroxy-3-methoxy-benzaldehyde

Names: lignin peroxidase
EC numbers: 1.11.1.14 (lignin peroxidase)
Source identifiers: SABIO-RK 7026
MetaNetX MNXR133136
